LCS101
Mus musculus, Comparative Toxicogenomics Database, MeSH C000600161

Interactions in context:
- LCS101 inhibits the reaction [Fluorouracil results in decreased expression of IFNG protein] (PMID 23637542)

Effects on cell and tissue processes:
- LCS101 results in increased T cell activation, in Spleen, T-Lymphocytes (PMID 23637542)
- LCS101 results in increased T cell proliferation, in Spleen, T-Lymphocytes (PMID 23637542)
